PBDC1 (Homo sapiens): relations recorded in Comparative Toxicogenomics Database
Pathway Commons computed the links between genes from records about chemicals. Many just mean that two genes share a chemical or a treatment in the cited papers.

PBDC1 has its state changed by AQP7 [PMID 11972053, 32406909]; AQP9 [PMID 11972053, 19341753, 32406909]; AS3MT [PMID 28537708, 32406909]; CTSL [PMID 23968587, 32406909]; GSTO1 [PMID 16930657, 32406909]; PNP [PMID 12928150, 19248796, 32406909]; SLCO1B1 [PMID 16479312, 32406909].
PBDC1 is affected by (+)-catechin [PMID 24763279]; 2,4,6-tribromophenol [PMID 31675489]; 2,4-dibromophenyl 2,4,6-tribromophenyl ether [PMID 31675489]; 3,3',5,5'-tetrabromobisphenol A [PMID 31675489]; FR900359 [PMID 37730182]; N(alpha)-methyl-L-tryptophan [PMID 31054353]; Resveratrol [PMID 23557933]; aflatoxin B1 [PMID 27153756]; aristolochic acid A [PMID 33212167]; arsenite(3-) [PMID 32406909]; benzene [PMID 19162166]; benzo[a]pyrene [PMID 27901495]; benzo[a]pyrene diol epoxide I [PMID 20382639]; bisphenol A [PMID 31675489]; copper(II) sulfate [PMID 19549813]; decabromodiphenyl ether [PMID 31675489]; dicrotophos [PMID 28302478]; isobutanol [PMID 29432896]; ivermectin [PMID 32959892]; paracetamol [PMID 22230336, 33387578]; quercetin [PMID 21632981]; temozolomide [PMID 31758290]; valproic acid [PMID 23179753, 25979313, 29154799].
PBDC1 is in a complex with G3BP1.